Organism: Homo sapiens

Regulation collected from pathway and interaction resources:
- AR (Androgen receptor) regulates transcription of [this gene product] [HTRIdb; PMID 20610535]
- FOXP3 (Forkhead box protein P3) regulates transcription of [this gene product] [HTRIdb; PMID 20554955]

Intercellular roles and location: intracellular

Target: HOATZ
Identifier: Q6PI97
Protein name: Cilia- and flagella-associated protein HOATZ